Reaction: H2O + Daidzin <-> D-Glucose + Daidzein (SABIO-RK)
MetaNetX Reaction: MNXR151291

Ovis aries: glycosylceramidase (EC 3.2.1.62). Source: Dietary flavonoid and isoflavone glycosides are hydrolysed by the lactase site of lactase phlorizin hydrolase (PMID 10692580).
  H2O + Daidzin => Daidzein + D-Glucose; tissue small intestine; pH 6, 37 °C; Km(Daidzin) 0.000149 ± 1.8e-05 M, Vmax 1.5e-05 ± 6.667e-07 mol s^-1 g^-1, kcat/Km(Daidzin) 1.4e+04 M^-1 s^-1, concentration(Daidzin) 0 to 0.0004 M, concentration(unknown compound) 0.0001 mg/ml, kcat 2.1 s^-1